Reaction: 1-20:5(5Z,8Z,11Z,14Z,17Z)-2-lysophosphatidylcholine + (5Z,8Z,11Z,14Z,17Z)-eicosapentaenoate = Phosphatidylcholine(20:5(5Z,8Z,11Z,14Z,17Z)/20:5(5Z,8Z,11Z,14Z,17Z)) + H2O
Not balanced or not checked.

The same reaction in each source database:
- BiGG: H+ + Timnodonic acid C20:5, n-3 + 1-20:5(5Z,8Z,11Z,14Z,17Z)-2-lysophosphatidylcholine = H2O H2O + Phosphatidylcholine(20:5(5Z,8Z,11Z,14Z,17Z)/20:5(5Z,8Z,11Z,14Z,17Z))

Names: Phospholipase A2 (20:5(5Z,8Z,11Z,14Z,17Z)/20:5(5Z,8Z,11Z,14Z,17Z)) (phosphatidylcholine)

Source identifiers: BiGG PLA2PC_EPA_EPA_c
MetaNetX MNXR160863
